accD1-MTCY07A7.07c (Biotin-dependent 3-methylcrotonyl-coenzyme A carboxylase beta1 subunit, I6YDK7, P9WPQ3), Mycobacterium tuberculosis H37Rv
============================================================

Lipid metabolism enzyme curated in SwissLipids (SLC:000000040). Curated reactions: 1.

1. 1 carboxybiotinyl-[carboxyl-carrier protein] + 1 3-methylbut-2-enoyl-CoA => 1 biotinyl-[carboxyl-carrier protein] + 1 trans-3-methylglutaconyl-CoA (RHEA:13026)